# ABCA4
Organism: Homo sapiens
Identifier: P78363
Protein name: Retinal-specific phospholipid-transporting ATPase ABCA4

Regulation collected from pathway and interaction resources:
- AR (Androgen receptor) regulates transcription of ABCA4 [HTRIdb; PMID 20610535]
- TAL1 (T-cell acute lymphocytic leukemia protein 1) regulates transcription of ABCA4 [PAZAR, ReMap, DoRothEA confidence B; PMID 21795385]

Intercellular roles and location: cell surface, intracellular, receptor, transmembrane, transporter